Class: G protein-coupled receptor

Ligands:
- Endogenous: GnRH I [GNRH1|Gnrh1|Gnrh1] (agonist, full agonist; pEC50 10.0; human; PMID 26774084)
- Endogenous: GnRH I [GNRH1|Gnrh1|Gnrh1] (agonist, full agonist; pIC50 7.7; rat; PMID 8013367)
- Endogenous: GnRH I [GNRH1|Gnrh1|Gnrh1] (agonist, full agonist; pKd 7.7-8.5; human; PMID 26398856)
- Endogenous: GnRH I [GNRH1|Gnrh1|Gnrh1] (agonist, full agonist; pIC50 8.3; mouse; PMID 1328228)
- Endogenous: GnRH I [GNRH1|Gnrh1|Gnrh1] (agonist, full agonist; pKi 7.3-8.4; human; PMID 11726197, 17095587)
- Endogenous: GnRH I [GNRH1|Gnrh1|Gnrh1] (agonist, full agonist; pKi 7.9-8.4; human; PMID 26398856)
- Endogenous: GnRH I [GNRH1|Gnrh1|Gnrh1] (agonist, full agonist; pKi 6.8; rat; PMID 11726197)
- Endogenous: GnRH I [GNRH1|Gnrh1|Gnrh1] (agonist, full agonist; pEC50 7.8-7.9; mouse; PMID 26774084)
- Endogenous: GnRH I [GNRH1|Gnrh1|Gnrh1] (agonist, full agonist, selective; pIC50 8.6; human; PMID 17452338)
- Endogenous: GnRH II [GNRH2] (agonist, full agonist; pIC50 7.1-7.9; human; PMID 17452338, 17942747, 19638591)
- Approved drug: buserelin (agonist, full agonist; pEC50 9.3-10.1; mouse; PMID 26774084)
- Approved drug: buserelin (agonist, full agonist, selective; pKd 9.5-10.4; human; PMID 26398856, 26774084)
- Approved drug: buserelin (agonist, full agonist, selective; pKi 9.4-10.0; human; PMID 26398856)
- Approved drug: buserelin (agonist, full agonist, selective; pEC50 10.5; human; PMID 26774084)
- Approved drug: goserelin (agonist, full agonist, selective; human)
- Approved drug: histrelin (agonist, full agonist, selective; human)
- Approved drug: leuprolide (agonist, full agonist; pIC50 9.1; rat; PMID 8013367)
- Approved drug: leuprolide (agonist, full agonist, selective; pKi 8.5-9.1; human; PMID 17095587)
- Approved drug: nafarelin (agonist, full agonist, selective; human)
- Approved drug: triptorelin (agonist, full agonist, selective; pKi 9.3-9.5; human; PMID 11726197)
- Approved drug: triptorelin (agonist, full agonist; pKi 8.5-8.8; rat; PMID 11726197)
- Approved drug: abarelix (antagonist, selective; pKi 9.1-9.5; human; PMID 17095587)
- Approved drug: cetrorelix (antagonist, selective; pKi 9.3-10.0; human; PMID 17095587, 9300077, 7649152)
- Approved drug: cetrorelix (antagonist; pIC50 8.7; human; PMID 11861490)
- Approved drug: degarelix (antagonist, selective; pKi 8.8; human; PMID 21188095)
- Approved drug: elagolix (antagonist, selective; pKi 9.1; human; PMID 19006286, 30194661)
- Approved drug: ganirelix (antagonist, selective; human)
- Approved drug: linzagolix (antagonist; pIC50 6.3; monkey; PMID 35690889)
- Approved drug: linzagolix (antagonist; pIC50 7.4; human; PMID 35690889)
- Approved drug: relugolix (antagonist; pIC50 9.5; rat; PMID 21657270)
- Approved drug: relugolix (antagonist; pIC50 9.5; human; PMID 21657270)
- GnRH III (agonist, full agonist; pKd 8.2; human; PMID 17254668)
- [125I]GnRH I (human, mouse, rat) (agonist, full agonist; human)
- [125I][Tyr5,DAla6,NMeLeu7,Pro9-NEt]GnRH (agonist, full agonist; pKd 8.5; human; PMID 6346049)
- [125I][des-Gly10,D-Ala6]GnRH N-ethylamide (agonist, full agonist; pKd 9.3; human; PMID 12606616)
- [125I]buserelin (agonist, full agonist; pKd 7.4; rat; PMID 8013367)
- [125I]triptorelin (agonist, full agonist; pKd 9.3; rat; PMID 9484907)
- [D-Lys6]GnRH-II (agonist, full agonist; pIC50 7.6; human; PMID 19638591)
- [Gln8]GnRH (agonist, full agonist; pIC50 7.1; human; PMID 17452338)
- [His5,D-Tyr6]GnRH (agonist, full agonist; pKi 7.8-8.4; human; PMID 17095587)
- [Ser8]GnRH (agonist, full agonist; pIC50 6.2; human; PMID 17452338)
- [Trp8]GnRH (agonist, full agonist; pIC50 7.0; human; PMID 17452338)
- [Tyr8]GnRH (agonist, full agonist; pIC50 6.7; human; PMID 17452338)
- [des-Gly10,D-Ala6]GnRH N-ethylamide (agonist, full agonist; pIC50 9.9; mouse; PMID 1328228)
- alarelin (agonist, full agonist; pKi 9.1-9.3; human; PMID 26398856)
- alarelin (agonist, full agonist; pKd 9.4-9.7; human; PMID 26398856)
- deslorelin (agonist, full agonist; pKd 9.4-10.0; human; PMID 26398856)
- deslorelin (agonist, full agonist; pKi 9.1-10.0; human; PMID 26398856)
- fertirelin (agonist, full agonist; pKd 9.1-9.1; human; PMID 26398856)
- fertirelin (agonist, full agonist; pKi 9.0-9.1; human; PMID 26398856)
- histerelin (agonist, full agonist; pKd 9.0-10.4; human; PMID 26398856)
- histerelin (agonist, full agonist; pKi 8.7-9.7; human; PMID 26398856)
- 5-(N,N-hexamethylene)-amiloride (allosteric modulator, negative; pIC50 4.3; human; PMID 18344315)
- CMPD-1 (allosteric modulator, negative; pIC50 7.8; human; PMID 17176055)
- FD-1 (allosteric modulator, negative; pIC50 5.3; human; PMID 18344315)
- BAY1214784 (antagonist; pIC50 7.7; human; PMID 32960053)
- CMPD-1 (antagonist; pKi 8.2; human; PMID 12606616)
- D-23487 (antagonist; pKi 10.0; human; PMID 9300077)
- D-24710 (antagonist; pKi 8.6; human; PMID 9300077)
- FD-1 (antagonist; pKi 8.3; human; PMID 18344315)
- IN-3 (antagonist; pIC50 9.2; human; PMID 11551758, 12107234)
- IN-3 (antagonist; pIC50 8.8; rat; PMID 11551758)
- NBI-42902 (antagonist; pKi 9.0-9.3; human; PMID 17095587)
- NBI-42902 (antagonist; pKi 9.1-9.5; human; PMID 17095587)
- T-98475 (antagonist; pIC50 9.7; human; PMID 9784092)
- WAY-207024 (antagonist; pIC50 7.9; human; PMID 19271735)
- WAY-207024 (antagonist; pIC50 7.2; rat; PMID 19271735)
- [125I]cetrorelix (antagonist; pKd 9.7; human; PMID 10894158)
- [3H]NBI-49202 (antagonist; pKd 9.7; human; PMID 16930559)
- [Ac-D-2Nal1,D4CPA2,D-3Pal3,6,Leu8, D-Ala10]GnRH-II (antagonist; pIC50 9.2; human; PMID 19638591)
- antarelix (antagonist; pKi 9.6; human; PMID 9300077)
- compound 4 [PMID: 32677155] (antagonist; pKi 8.3; rat; PMID 32677155)
- cyclorelix (antagonist; pKi 7.9; human; PMID 9300077)
- iturelix (antagonist; pKi 9.5; human; PMID 1850267)
- iturelix (antagonist; pIC50 9.0; human; PMID 11861490)
- merigolix (antagonist; pIC50 9.6; human; PMID 26321528)
- sufugolix (antagonist; pKi 10.0; human; PMID 12502365)

Rank order of potency: GnRH I > GnRH II (Human)
Rank order of potency: GnRH I > GnRH II (Mouse)
Rank order of potency: GnRH I > GnRH II (Rat)

Target: GnRH1 receptor
Family: Gonadotrophin-releasing hormone receptors
Genes: human GNRHR; mouse Gnrhr; rat Gnrhr